Compound: Acrolein
KEGG compound C01471
Also called: Acrylaldehyde; Acrylic aldehyde; Propenal

Properties:
* Formula: C3H4O
* Exact mass: 56.0262
* Mol weight: 56.06

Reactions:
* Allyl alcohol + NADP+ <=> Acrolein + NADPH + H+ (R03572, EC 1.1.1.54)
* Aldophosphamide <=> Phosphoramide mustard + Acrolein (R08279)
* Aldoifosfamide <=> Isophosphoramide mustard + Acrolein (R08289)

Pathways:
* Drug metabolism - cytochrome P450 (map00982)
* Pathways in cancer (map05200)
* Hepatocellular carcinoma (map05225)

Networks:
* KEAP1-NRF2 signaling (cancer) (nt06226)
* Hepatocellular carcinoma (nt06263)
* Parkinson disease (nt06463)

Classification:
* Pesticides > Pesticides > Herbicides > Others

Cross-references:
* CAS: 107-02-8
* PubChem: 4646
* ChEBI: 15368
* J-GLOBAL: J4.045B
